RHEA:37407: 1-(9Z-octadecenoyl)-sn-glycero-3-phospho-L-serine + (9Z)-octadecenoyl-CoA = 1,2-di-(9Z)-octadecenoyl-sn-glycero-3-phospho-L-serine + CoA

Left side:
- 1-(9Z-octadecenoyl)-sn-glycero-3-phospho-L-serine [1-oleoyl-sn-glycero-3-phosphoserine(1−)]: CHEBI:74617; formula C24H45NO9P, charge -1; SMILES CCCCCCCC/C=C\CCCCCCCC(=O)OC[C@@H](O)COP(=O)([O-])OC[C@H]([NH3+])C(=O)[O-]
- (9Z)-octadecenoyl-CoA [oleoyl-CoA(4−)]: CHEBI:57387; formula C39H64N7O17P3S, charge -4; SMILES CCCCCCCC/C=C\CCCCCCCC(=O)SCCNC(=O)CCNC(=O)[C@H](O)C(C)(C)COP(=O)([O-])OP(=O)([O-])OC[C@H]1O[C@@H](n2cnc3c(N)ncnc32)[C@H](O)[C@@H]1OP(=O)([O-])[O-]
Right side:
- 1,2-di-(9Z)-octadecenoyl-sn-glycero-3-phospho-L-serine [1,2-dioleoyl-sn-glycero-3-phospho-L-serine(1−)]: CHEBI:74905; formula C42H77NO10P, charge -1; SMILES CCCCCCCC/C=C\CCCCCCCC(=O)OC[C@H](COP(=O)([O-])OC[C@H]([NH3+])C(=O)[O-])OC(=O)CCCCCCC/C=C\CCCCCCCC
- CoA [coenzyme A(4−)]: CHEBI:57287; formula C21H32N7O16P3S, charge -4; SMILES CC(C)(COP(=O)([O-])OP(=O)([O-])OC[C@H]1O[C@@H](n2cnc3c(N)ncnc32)[C@H](O)[C@@H]1OP(=O)([O-])[O-])[C@@H](O)C(=O)NCCC(=O)NCCS
Reaction SMILES (left to right): CCCCCCCC/C=C\CCCCCCCC(=O)OC[C@@H](O)COP(=O)([O-])OC[C@H]([NH3+])C(=O)[O-].CCCCCCCC/C=C\CCCCCCCC(=O)SCCNC(=O)CCNC(=O)[C@H](O)C(C)(C)COP(=O)([O-])OP(=O)([O-])OC[C@H]1O[C@@H](N2C=NC3=C2N=CN=C3N)[C@H](O)[C@@H]1OP(=O)([O-])[O-]>>CCCCCCCC/C=C\CCCCCCCC(=O)OC[C@H](COP(=O)([O-])OC[C@H]([NH3+])C(=O)[O-])OC(=O)CCCCCCC/C=C\CCCCCCCC.CC(C)(COP(=O)([O-])OP(=O)([O-])OC[C@H]1O[C@@H](N2C=NC3=C2N=CN=C3N)[C@H](O)[C@@H]1OP(=O)([O-])[O-])[C@@H](O)C(=O)NCCC(=O)NCCS
Status: approved, chemically balanced.
Gene Ontology function: GO:0106263 1-acylglycerophosphoserine O-acyltransferase activity
Specific form of: a 1-acyl-sn-glycero-3-phospho-L-serine + (9Z)-octadecenoyl-CoA = 1-acyl-2-(9Z-octadecenoyl)-sn-glycero-3-phospho-L-serine + CoA (RHEA:37735)

Enzymes curated in Swiss-Prot (11 proteins, 6 organisms):
- Drosophila melanogaster (Fruit fly): oys, Lysophospholipid acyltransferase 6 (Q6NN55; physiological direction left-to-right; experimental; PMID:19864461)
- Homo sapiens (Human): LPCAT3, Lysophospholipid acyltransferase 5 (Q6P1A2; physiological direction left-to-right; by similarity); MBOAT1, Membrane-bound glycerophospholipid O-acyltransferase 1 (Q6ZNC8; physiological direction left-to-right; experimental; PMID:18772128); AGPAT5, 1-acyl-sn-glycerol-3-phosphate acyltransferase epsilon (Q9NUQ2; physiological direction left-to-right; experimental; PMID:21173190)
- Mus musculus (Mouse): Mboat1, Membrane-bound glycerophospholipid O-acyltransferase 1 (Q8BH98; physiological direction left-to-right; experimental; PMID:18287005); Lpcat3, Lysophospholipid acyltransferase 5 (Q91V01; physiological direction left-to-right; experimental; PMID:18287005); Agpat5, 1-acyl-sn-glycerol-3-phosphate acyltransferase epsilon (Q9D1E8; physiological direction left-to-right; by similarity)
- Saccharomyces cerevisiae (strain ATCC 204508 / S288c) (Baker's yeast): SLC1, 1-acyl-sn-glycerol-3-phosphate acyltransferase (P33333; physiological direction left-to-right; experimental; PMID:17675291); ALE1, Lysophospholipid acyltransferase (Q08548; physiological direction left-to-right; experimental; PMID:17726007)
- Bos taurus (Bovine): LPCAT3, Lysophospholipid acyltransferase 5 (Q3SZL3; physiological direction left-to-right; by similarity)
- Rattus norvegicus (Rat): Lpcat3, Lysophospholipid acyltransferase 5 (Q5FVN0; physiological direction left-to-right; by similarity)

Literature: PMID:21173190, PMID:18772128, PMID:17726007, PMID:17675291, PMID:18287005, PMID:19864461
